Pathway: ADP-L-glycero-beta-D-manno-heptose biosynthesis
Organism: Vibrio vulnificus (strain YJ016)

Class: Nucleotide-sugar biosynthesis

Sub-pathway: ADP-L-glycero-beta-D-manno-heptose from D-glycero-beta-D-manno-heptose 7-phosphate
Step 1 of 4: Bifunctional protein HldE, gene hldE (VV0582), UniProt Q7MNY3, EC 2.7.1.167, 2.7.7.70
  D-glycero-beta-D-manno-heptose 7-phosphate + ATP = D-glycero-beta-D-manno-heptose 1,7-bisphosphate + ADP + H(+) [RHEA:27473]
  D-glycero-beta-D-manno-heptose 1-phosphate + ATP + H(+) = ADP-D-glycero-beta-D-manno-heptose + diphosphate [RHEA:27465]
  Function: Catalyzes the phosphorylation of D-glycero-D-manno-heptose 7-phosphate at the C-1 position to selectively form D-glycero-beta-D-manno-heptose-1,7-bisphosphate.
  Function: Catalyzes the ADP transfer from ATP to D-glycero-beta-D-manno-heptose 1-phosphate, yielding ADP-D-glycero-beta-D-manno-heptose.
  Evidence for the pathway: by sequence model
Step 3 of 4: Bifunctional protein HldE, gene hldE (VV0582), UniProt Q7MNY3, EC 2.7.1.167, 2.7.7.70
  D-glycero-beta-D-manno-heptose 7-phosphate + ATP = D-glycero-beta-D-manno-heptose 1,7-bisphosphate + ADP + H(+) [RHEA:27473]
  D-glycero-beta-D-manno-heptose 1-phosphate + ATP + H(+) = ADP-D-glycero-beta-D-manno-heptose + diphosphate [RHEA:27465]
  Evidence for the pathway: by sequence model
Step 4 of 4: ADP-L-glycero-D-manno-heptose-6-epimerase, gene hldD (VV0327), UniProt Q7MPN6, EC 5.1.3.20
  ADP-D-glycero-beta-D-manno-heptose = ADP-L-glycero-beta-D-manno-heptose [RHEA:17577]
  Cofactors: NADP(+)
  Evidence for the pathway: by sequence model
